Complex: Scn3a-Scn1b complex
Organism: Rattus norvegicus
Source: CORUM 5.0

Subunits:
- Scn1b
- Scn3a